(S)-malate(2-) (Homo sapiens): relations recorded in Recon X
These relations were computed from reaction records, so a cited paper may support only one of the underlying steps.

(S)-malate(2-) is produced from Oxaloacetate [PMID 9933076, 15565635, 17173541]; fumarate(2-) [PMID 8200987, 16774737, 17111171, 17111172, 30761759, 33058874 and 1 more].
(S)-malate(2-) is used to produce Oxaloacetate [PMID 9933076, 15565635, 17173541]; fumarate(2-) [PMID 16774737, 17111171, 17111172]; pyruvate [PMID 1935931, 1993674, 7757881, 7818469, 12121650, 12962632 and 9 more].